Pathway figure: MAPK signaling pathway is upregulated in OSI-906 resistant CRC lines
Paper: Overcoming IGF1R/IR Resistance Through Inhibition of MEK Signaling in Colorectal Cancer Models. Sara A. Flanigan, et al. Clin Cancer Res. ;19(22):10.1158/1078-0432.CCR-13-0145. PMC3843359, F2
Possible Homo sapiens genes, matched automatically to the figure's text: INS, GRB2, PDK1, PDK2, MTOR, TSC2, TSC1, RHEB, ELK1, EIF4E, INSR
Possible Mus musculus genes, matched automatically to the figure's text: Grb2, Pdk1, Pdk2, ras, Mtor, Tsc2, Tsc1, Rheb, Elk1, Eif4e, Insr, Igf1r

Caption: MAPK signaling pathway is upregulated in OSI-906 resistant CRC lines. Gene set enrichment analysis revealed that MAPK signaling pathway is upregulated in OSI-906 resistant lines, suggesting a rational combination of OSI-906 with a MEK inhibitor (MEKi) might reveal synergistic effects in OSI-906 resistant cell lines. Green and red ovals represent genes upregulated in OSI-906 sensitive and resistant lines, respectively. This pathway is modified from the KEGG insulin signaling pathway previously identified as one of the top enriched pathways in OSI-906 resistant CRC lines ().
